Source: MetaCyc pathway diagram

Processes:
1. IMP + NAD+ + H2O <=> H+ + NADH + XMP
   catalysed by: inosine-5'-monophosphate dehydrogenase; IMPD 1 (inhibited by mizoribine 5'-monophosphate); IMPD 2; IMPDH; GuaB (needs or is activated by Rb+, Cs+, K+, ammonium) (inhibited by GMP, 3-deaza-GMP, ribavirin-5'-monophosphate); IMP dehydrogenase
2. ATP + XMP + H2O + gln => diphosphate + AMP + GMP + 2 H+ + glu
   catalysed by: GMP synthase; GuaA (needs or is activated by Mg2+) (inhibited by tris, 5,5'-dithio-bis-2-nitrobenzoate, 6-diazo-5-oxonorleucine, diphosphate, acivicin, psicofuranine, N2-hydroxyguanosine 5'-monophosphate, 3-bromopyruvate, p-chloromercuribenzoate)
3. GMP + ATP <=> GDP + ADP
   catalysed by: guanylate kinase; AT2G41880; Gmk (needs or is activated by ammonium, Mg2+, K+) (inhibited by dGTP, dXMP, GTP, guanosine, IMP, AMP, GDP)
4. ATP + GDP => ADP + GTP
   catalysed by: nucleoside diphosphate kinase; Ndk; Adk; nucleoside diphosphate kinase (NDK A, NDK B); AT4G09320

This is the pathway guanosine ribonucleotides de novo biosynthesis

Identifier: PWY-7221
